GABARAPL1
Type: protein
Organism: Homo sapiens
Identifier: Q9H0R8
Protein name: Gamma-aminobutyric acid receptor-associated protein-like 1

Curated causal relations that act on it:
1. NBR1 (Next to BRCA1 gene 1 protein) up-regulates GABARAPL1 by binding.
  Evidence (PMID 19250911; Homo sapiens, HEK-293 cell): We performed glutathione s-transferase (gst) pull-down assays using extracts from hek293 cells overexpressing an ha-tagged nbr1(d50r) mutant, which lacks the ability to bind p62 (lamark et al., 2003) (figures s1a and s1b, available online), and gst fusions of six human atg8 homologs: gabarap, gabarapl1, gabarapl2, lc3a, lc3b, and lc3c. Indeed, nbr1 interacted with all these members of the mammalian atg8 protein family
2. TFE3 (Transcription factor E3) increases the expression of GABARAPL1 by transcriptional regulation (indirect).
  Evidence (PMID 24448649): The most significantly up-regulated genes encode proteins that play an essential role in formation of autophagosomes (ATG16L1, ATG9B, GABARAPL1, and WIPI1), as well as their degradation (UVRAG). Analysis of the LC3II/LC3I ratio upon TFE3, TFEB, or MITF1 overexpression confirmed autophagy induction (Fig. 4, B and C). Accordingly, we observed an accumulation of autophagosomes in TFE3-expressing cells